Type: protein
Organism: Homo sapiens

Targets:
- [this protein] up-regulates the quantity of 1-phosphatidyl-1D-myo-inositol (small molecule) by chemical modification. PMID 18772128
- [this protein] up-regulates the quantity of coenzyme A(4-) (small molecule) by chemical modification. PMID 18772128
- [this protein] down-regulates the quantity of 2-acyl-sn-glycero-3-phospho-D-myo-inositol (small molecule) by chemical modification. PMID 18772128
- [this protein] down-regulates the quantity of acyl-CoA (small molecule) by chemical modification. PMID 18772128

Regulator: MBOAT7
Identifier: Q96N66
Protein name: Membrane-bound acylglycerophosphatidylinositol O-acyltransferase MBOAT7